Complex: Casp8-Fadd-Ripk1-Ripk3 complex
Organism: Mus musculus
Source: CORUM 5.0

Subunits:
1. Casp8
2. Fadd
3. Ripk1
4. Ripk3